# ATP_gated_ion_channels;Channels;Ligand_gated_ion_channels
Organism: Homo sapiens
Source: Almen2009, classes

Members (6):
- P2RX1, P2RX2, P2RX3, P2RX4, P2RX5, P2RX7